One subsystem of Recon 2, a genome-scale metabolic model of Homo sapiens, version 2.04: 23 reactions and 22 genes.

reaction | equation | compartment | EC | gene rule | PMID
NAD kinase | ATP + NAD+ => ADP + H+ + NADP+ | cytosol | 2.7.1.23 | NADK | -
NAD nucleosidase | H2O + NAD+ => H+ + ADPribose + Nicotinamide | cytosol | 3.2.2.5 | - | 8382685
NMN synthetase | H+ + 5-Phospho-alpha-D-ribose 1-diphosphate + Nicotinamide => Diphosphate + NMN | cytosol | 2.4.2.12 | NAMPT | 19513556
nicotinamide-nucleotide adenylyltransferase | ATP + H+ + NMN <=> NAD+ + Diphosphate | cytosol | - | (NMNAT3) or (NMNAT2) or (NMNAT2) | -
Nicotinamide-D-ribonucleotide amidohydrolase Nicotinate and nicotinamide metabolism EC:3.5.1.42 | H2O + NMN <=> Ammonium + Nicotinate D-ribonucleotide | cytosol | 3.5.1.42 | - | 7021549
nicotinate-nucleotide adenylyltransferase | ATP + H+ + Nicotinate D-ribonucleotide => Diphosphate + Deamino-NAD+ | cytosol | 2.7.7.18 | (NMNAT3) or (NMNAT2) or (NMNAT2) or (NMNAT1) | 12574164, 14516279
NAD synthase (glutamine-hydrolysing) | H2O + ATP + L-glutamine + Deamino-NAD+ => H+ + NAD+ + L-glutamate(1-) + AMP + Diphosphate | cytosol | 6.3.5.1 | NADSYN1 | -
Deamino-NAD+ nucleotidohydrolase Nicotinate and nicotinamide metabolism EC:3.6.1.9 | H2O + Deamino-NAD+ <=> 2 H+ + AMP + Nicotinate D-ribonucleotide | cytosol | 3.6.1.9 | (ENPP3 and NUDT12) or (ENPP1 and NUDT12) | 11579996, 11946484
Nicotinate D-ribonucleotide phosphohydrolase | H2O + Nicotinate D-ribonucleotide => phosphate + Nicotinate D-ribonucleoside | cytosol | 3.1.3.5 | (NT5C2) or (NT5C) or (NT5C1B) or (NT5C1B) or (NT5C1A) or (NT5C3A) or (NT5E) | -
Nicotinate D-ribonucleotide synthase (ATP) | ATP + Nicotinate D-ribonucleoside => ADP + H+ + Nicotinate D-ribonucleotide | cytosol | 2.7.1.173 | - | -
Nicotinate D-ribonucleotide:pyrophosphate phosphoribosyltransferase Nicotinate and nicotinamide metabolism EC:2.4.2.11 | Diphosphate + Nicotinate D-ribonucleotide <=> H+ + 5-Phospho-alpha-D-ribose 1-diphosphate + Nicotinate | cytosol | 2.4.2.11 | (NAPRT) or (QPRT) | 17604275
nucleotide phosphatase | H+ + Nicotinate + alpha-D-Ribose 1-phosphate => phosphate + Nicotinate D-ribonucleoside | cytosol | 3.4.2.1 | PNP | -
Nicotinamide N-methyltransferase | S-Adenosyl-L-methionine + Nicotinamide => 1-methylnicotinamide + S-Adenosyl-L-homocysteine | cytosol | 2.1.1.1 | NNMT | 8182091
purine-nucleoside phosphorylase | phosphate + N-Ribosylnicotinamide <=> H+ + Nicotinamide + alpha-D-Ribose 1-phosphate | cytosol | 3.4.2.1 | PNP | 14704851, 9030766
NAD nucleosidase,extracellular | H2O + NAD+ => H+ + ADPribose + Nicotinamide | extracellular space | 3.2.2.5 | CD38 | 8394137
NADP nucleosidase | H2O + NADP+ => H+ + Nicotinamide + ADP-D-ribose 2'-phosphate(4-) | cytosol | 3.2.2.6 | - | 8382685
NADP nucleosidase,extracellular | H2O + NADP+ => H+ + ADP-D-ribose 2'-phosphate(4-) + Nicotinamide | extracellular space | 3.2.2.6 | CD38 | 8394137
nicotinamide-nucleotide adenylyltransferase, mitochondrial | H+ + ATP + NMN => NAD+ + Diphosphate | mitochondrion | 2.7.7.1 | NMNAT3 | 12574164
nicotinamide-nucleotide adenylyltransferase | ATP + H+ + NMN => Diphosphate + NAD+ | nucleus | 2.7.7.1 | NMNAT1 | 11027696, 11248244, 12574164
nicotinate-nucleotide adenylyltransferase, mitochondrial | H+ + ATP + Nicotinate D-ribonucleotide => Diphosphate + Deamino-NAD+ | mitochondrion | 2.7.7.18 | NMNAT3 | 12574164
nicotinate-nucleotide adenylyltransferase | ATP + H+ + Nicotinate D-ribonucleotide => Diphosphate + Deamino-NAD+ | nucleus | 2.7.7.18 | NMNAT1 | 11027696, 12574164
ribosylnicotinamide kinase | ATP + N-Ribosylnicotinamide => ADP + H+ + NMN | cytosol | 2.7.1.22 | NMRK1 | 15137942
NAD(P) transhydrogenase | NADP+ [mitochondrion] + H+ [cytosol] + NADH [mitochondrion] => H+ [mitochondrion] + NADPH [mitochondrion] + NAD+ [mitochondrion] | several | 1.6.1.2 | (NNT) or (NNT) | 12223207, 8647343, 9524818

Genes: NADK, CD38, NADSYN1, NMNAT3, NMNAT1, NMNAT2, NAMPT, NNMT, PNP, NT5C2, NT5C, NT5C1B, NT5C1A, NT5C3A, NT5E, NMRK1, NNT, NAPRT, QPRT, ENPP3, NUDT12, ENPP1

Subsystem: NAD metabolism